MNXR199699: reaction in the MetaNetX namespace

Reaction: a [protein]-3-O-(L-glutamyl)-L-threonine (MNXM1563077) + a tRNAglu (MNXM90886) = L-threonine residue (MNXM729162) + an L-glutamyl-[tRNAGlu] (MNXM731033)
Not balanced or not checked.
Compounds:
- a [protein]-3-O-(L-glutamyl)-L-threonine (MNXM1563077; metacycM:Protein-Thr-3-O-Glu), C9H14N2O5*2, charge 0, SMILES [*]NC(C([*])=O)[C@@H](C)OC(=O)[C@@H]([NH3+])CCC(=O)[O-]
- a tRNAglu (MNXM90886; metacycM:GLT-tRNAs), C28H34N11O21P3*, charge -3, SMILES [*]OP(=O)([O-])OC[C@H]1O[C@@H](N2C=CC(N)=NC2=O)[C@H](O)[C@@H]1OP(=O)([O-])OC[C@H]1O[C@@H](N2C=CC(N)=NC2=O)[C@H](O)[C@@H]1OP(=O)([O-])OC[C@H]1O[C@@H](N2C=NC3=C(N)N=CN=C32)[C@H](O)[C@@H]1O
- L-threonine residue (MNXM729162; chebi:30013), C4H7NO2*2, charge 0, SMILES [*]N[C@H](C([*])=O)[C@@H](C)O
- an L-glutamyl-[tRNAGlu] (MNXM731033; metacycM:Charged-GLT-tRNAs), C33H41N12O24P3*, charge -3, SMILES [*]OP(=O)([O-])OC[C@H]1O[C@@H](N2C=CC(N)=NC2=O)[C@H](O)[C@@H]1OP(=O)([O-])OC[C@H]1O[C@@H](N2C=CC(N)=NC2=O)[C@H](O)[C@@H]1OP(=O)([O-])OC[C@H]1O[C@@H](N2C=NC3=C(N)N=CN=C32)[C@H](OC(=O)[C@@H]([NH3+])CCC(=O)[O-])[C@@H]1O

The same reaction in each source database:
- MetaCyc RXN-22990: an L-glutamyl-[tRNAGlu] + a [protein]-L-threonine => a tRNAglu + a [protein]-3-O-(L-glutamyl)-L-threonine
